nonaflavuxanthin (cpd35092) in ModelSEED biochemistry

formula C45H64O, charge 0, mass 621.0; SMILES C=C(C)C(C/C=C(\C)CO)CC/C(C)=C/C=C/C(C)=C/C=C/C(C)=C/C=C/C=C(C)/C=C/C=C(C)/C=C/C=C(\C)CCC=C(C)C; InChIKey DVCGBQVEWVCRNX-WJDABEKTSA-N

Synonyms: (2E,8E,10E,12E,14E,16E,18E,20E,22E,24E,26E,28E)-2,8,12,16,21,25,29,33-octamethyl-5-(prop-1-en-2-yl)tetratriaconta-2,8,10,12,14,16,18,20,22,24,26,28,32-tridecaen-1-ol

MetaCyc CPD-19285; ChEBI 139514

Formed in:
- H2O + DMAPP + Lycopene + Acceptor <=> PPi + Donor-H2 + nonaflavuxanthin (rxn43435)
- H2O + DMAPP + Lycopene + Sulfur-Acceptors <=> PPi + 2 H+ + Donor-H2 + nonaflavuxanthin (rxn54030)
Consumed in:
- H2O + DMAPP + Acceptor + nonaflavuxanthin <=> PPi + Donor-H2 + flavuxanthin (rxn41160, EC 2.5.1.cb)
- H2O + DMAPP + Sulfur-Acceptors + nonaflavuxanthin <=> PPi + 2 H+ + Donor-H2 + flavuxanthin (rxn54031)